# dihydrofolate reductase (trimethoprim resistance protein)
KEGG ortholog K18590
Symbol: dfrA12, dhfr
EC: 1.5.1.3

[Reactions catalysed]
  Tetrahydrofolate + NAD+ <=> Dihydrofolate + NADH + H+ (R00936)
  Tetrahydrofolate + 2 NAD+ <=> Folate + 2 NADH + 2 H+ (R00937)
  Tetrahydrofolate + NADP+ <=> Dihydrofolate + NADPH + H+ (R00939)
  Tetrahydrofolate + 2 NADP+ <=> Folate + 2 NADPH + 2 H+ (R00940)
  Dihydrofolate + NAD+ <=> Folate + NADH + H+ (R02235)
  Dihydrofolate + NADP+ <=> Folate + NADPH + H+ (R02236)

[Pathways]
  One carbon pool by folate (map00670)
  Folate biosynthesis (map00790)
  Metabolic pathways (map01100)

[Functional classification]
  KEGG Orthology (KO) > Brite Hierarchies > Protein families: signaling and cellular processes > Antimicrobial resistance genes
  Enzymes > 1. Oxidoreductases > 1.5  Acting on the CH-NH group of donors > 1.5.1  With NAD+ or NADP+ as acceptor > 1.5.1.3  dihydrofolate reductase
  Antimicrobial resistance genes > Gene variants > Trimethoprim resistance genes > Dihydrofolate reductases

[Cross-references]
  RN: R00936 R00937 R00939 R00940 R02235 R02236
  COG: COG0262
  GO: 0004146

[References]
  Adrian PV et al. New gene cassettes for trimethoprim resistance, dfr13, and Streptomycin-spectinomycin resistance, aadA4, inserted on a class 1 integron. Antimicrob Agents Chemother 44:355-61 (2000) doi:10.1128/AAC.44.2.355-361.2000
  Roberts MC et al. Erratum: Acquired antibiotic resistance genes: an overview. Front Microbiol 3:384 (2012) doi:10.3389/fmicb.2012.00384
  Skold O. Resistance to trimethoprim and sulfonamides. Vet Res 32:261-73 (2001) doi:10.1051/vetres:2001123
